EC 4.4.1.5: lactoylglutathione lyase (BRENDA) (part 8 of 9)
Reaction: (R)-S-lactoylglutathione = glutathione + 2-oxopropanal

Protein in Schizosaccharomyces pombe: PR 109 [Takatsume 2004]; strains Pr109, JM544 and KS1366 [Takatsume 2005]
Substrates and products in Schizosaccharomyces pombe: glutathione + methylglyoxal -> (R)-S-lactoylglutathione [Takatsume 2004, Takatsume 2005]; glutathione + phenylglyoxal -> S-mandeloylglutathione [Takatsume 2004]
Metals and ions in Schizosaccharomyces pombe: Ca2+ (20mM, 32.8% reactivation of EDTA-treated enzyme) [Takatsume 2004]; Co2+ (1mM, 78.6% reactivation of EDTA-treated enzyme) [Takatsume 2004]; Fe2+ (1mM, 8.4% reactivation of EDTA-treated enzyme) [Takatsume 2004]; Mg2+ (20mM, 13.7% reactivation of EDTA-treated enzyme) [Takatsume 2004]; Mn2+ (1mM, 186% reactivation of EDTA-treated enzyme) [Takatsume 2004]; Ni2+ (1mM, 67.9% reactivation of EDTA-treated enzyme) [Takatsume 2004]; Zn2+ (0.5mM, 84.7% reactivation of EDTA-treated enzyme) [Takatsume 2004]
Activators (+) in Schizosaccharomyces pombe: enzyme acitivating in vivo: osmotic stress by sorbitol treatment, 0.9 M, 1 h. No increase in enzyme activity following sorbitol treatment when cycloheximide is present [Takatsume 2005]; not activating: incubation of purified enzyme with 0-300 mM glycerol in vitro [Takatsume 2005]
KM in Schizosaccharomyces pombe: 0.24 mM for Phenylglyoxal (pH 7.0, 25°C) [Takatsume 2004]; 0.8 mM for glutathione (pH 7.0, 25°C) [Takatsume 2004]; 1.6 mM for methylglyoxal (pH 7.0, 25°C) [Takatsume 2004]
Specific activity in Schizosaccharomyces pombe: Vmax methylglyoxal purified enzyme 2 mmol/min/mg protein, Vmax phenylglyoxal 0.197 mmol/min/mg protein, pH 7.0, 25°C [Takatsume 2004]
Subunits in Schizosaccharomyces pombe: monomer (1 * 34000, SDS-PAGE) [Takatsume 2004]
Molecular weight in Schizosaccharomyces pombe: 34000 Da (gel filtration) [Takatsume 2004]
pH stability in Schizosaccharomyces pombe: 5.5-10 (stable at 4°C for at least 24h) [Takatsume 2004]
Thermal stability in Schizosaccharomyces pombe: 60 °C (100% activity after 4 h incubation at 60°C, 50% inactivation after 150 min incubation at 64°C or after 60 min incubation at 65°C) [Takatsume 2004]
Cloning in Schizosaccharomyces pombe: expression in Saccharomyces cerevisiae [Takatsume 2004]
Names used in Schizosaccharomyces pombe: Glo1 [Takatsume 2004]; SpGlo1 [Takatsume 2005]

Protein in Macaca radiata: studied in [Baskaran 1987]
Substrates and products in Macaca radiata: glutathione + methylglyoxal -> S-lactoylglutathione [Baskaran 1987]
Metals and ions in Macaca radiata: Ca2+ (1 mM restores 25% of the activity of the apoenzyme) [Baskaran 1987]; Co2+ (1 mM, increases activity more than 100%. 1 mM restores 80% of the activity of the apoenzyme) [Baskaran 1987]; Mg2+ (1 mM restores 60% of the activity of the apoenzyme) [Baskaran 1987]; Mn2+ (1 mM restores 35% of the activity of the apoenzyme) [Baskaran 1987]
Inhibitors (-) in Macaca radiata: 1-ethyl-3-(3-dimethylaminopropyl)carbodiimide [Baskaran 1987]; 2,4,6-Trinitrobenzenesulfonic acid [Baskaran 1987]; 2-Hydroxy-5-nitrobenzyl bromide [Baskaran 1987]; diethyl dicarbonate [Baskaran 1987]; I- (5 mM, complete inhibition) [Baskaran 1987]; N-Acetylimidazole (reversed by hydroxylamine) [Baskaran 1987]; N-bromosuccinimide [Baskaran 1987]; NO3- (10 mM, 20% decrease of activity) [Baskaran 1987]; pyridoxal 5'-phosphate [Baskaran 1987]; S-hexylglutathione (competitive) [Baskaran 1987]; Tetranitromethane [Baskaran 1987]
Specific activity in Macaca radiata: 925 µmol/min/mg [Baskaran 1987]
Source tissue in Macaca radiata: intestinal mucosa [Baskaran 1987]
Subunits in Macaca radiata: dimer (2 * 24000, SDS-PAGE) [Baskaran 1987]
Molecular weight in Macaca radiata: 24000 Da (2 * 24000, SDS-PAGE) [Baskaran 1987]; 48000 Da (gel filtration) [Baskaran 1987]
pH optimum in Macaca radiata: 6-7 [Baskaran 1987]

Protein in Pisum sativum: studied in [Yadav 2008]
Natural substrates and products in Pisum sativum: methylglyoxal + glutathione <=> (R)-S-lactoylglutathione (first step in the glyoxalase system) [Yadav 2008]; the glyoxalase system is an ubiquitous pathway for the detoxification of highly reactive ketoaldehydes [Yadav 2008]
Cofactors in Pisum sativum: glutathione [Yadav 2008]
Metals and ions in Pisum sativum: Ca2+ (activation of gly I) [Yadav 2008]; Zn2+ (binding affinity) [Yadav 2008]
Activators (+) in Pisum sativum: 6-benzylaminopurine [Yadav 2008]; indole acetic acid (stimulation of activity of glyoxalase I) [Yadav 2008]; kinetin [Yadav 2008]; not only light but a number of other exogenous factors, such as hypoxia, temperature shock, and water stress, transduce their signal through Ca2+ that binds specific target proteins, including kinases, which in turn can activate gly I [Yadav 2008]; spermidine [Yadav 2008]
Inhibitors (-) in Pisum sativum: Colchicine (decrease of activity of glyoxalase I) [Yadav 2008]; vinblastine (decrease of activity of glyoxalase I) [Yadav 2008]
Specific activity in Pisum sativum: activity of glyoxalase I in Pisum sativum shows linear progression with development of shoots and roots of seedlings, cell division and proliferation further modulate the activity [Yadav 2008]
Localisation in Pisum sativum: cytosol [Yadav 2008]; membrane (associated) [Yadav 2008]; mitochondrion [Yadav 2008]
Source tissue in Pisum sativum: gly I is present in all types of cells and tissues [Yadav 2008]; phloem [Yadav 2008]; sieve cell [Yadav 2008]
pI in Pisum sativum: plant gly I ranges from 4.7-5.1 [Yadav 2008]
Names used in Pisum sativum: glyoxalase I [Yadav 2008]; lactoylglutathione methylglyoxal lyase [Yadav 2008]

Protein in Brassica sp.: studied in [Yadav 2008]
Natural substrates and products in Brassica sp.: methylglyoxal + glutathione <=> (R)-S-lactoylglutathione (first step in the glyoxalase system) [Yadav 2008]; the glyoxalase system is an ubiquitous pathway for the detoxification of highly reactive ketoaldehydes [Yadav 2008]
Cofactors in Brassica sp.: glutathione [Yadav 2008]
Metals and ions in Brassica sp.: Ca2+ (activation of gly I) [Yadav 2008]; Zn2+ (binding affinity) [Yadav 2008]
Activators (+) in Brassica sp.: not only light but a number of other exogenous factors, such as hypoxia, temperature shock, and water stress, transduce their signal through Ca2+ that binds specific target proteins, including kinases, which in turn can activate gly I [Yadav 2008]
Inhibitors (-) in Brassica sp.: 1-Naphthaleneacetic acid (activity decreases by approximately 50% during differentiation in Brassica sp. gly I) [Yadav 2008]; benzyladenine (activity decreases by approximately 50% during differentiation in Brassica sp. gly I) [Yadav 2008]
KM in Brassica sp.: 0.12 mM for (R)-S-lactoylglutathione (Brassica sp. gly I) [Yadav 2008]
Localisation in Brassica sp.: cytosol [Yadav 2008]; membrane (associated) [Yadav 2008]; mitochondrion [Yadav 2008]
Source tissue in Brassica sp.: gly I is present in all types of cells and tissues [Yadav 2008]; phloem [Yadav 2008]; sieve cell [Yadav 2008]
Subunits in Brassica sp.: heterodimer (enzyme has 2 subunits) [Yadav 2008]
Molecular weight in Brassica sp.: 58000 Da (Brassica gly I enzyme) [Yadav 2008]
pI in Brassica sp.: plant gly I ranges from 4.7-5.1 [Yadav 2008]
Cloning in Brassica sp.: Brassica sp. gly I, cloning and overexpression in tobacco, transgenic plants tolerate higher concentrations of NaCl [Yadav 2008]
Names used in Brassica sp.: glyoxalase I [Yadav 2008]; lactoylglutathione methylglyoxal lyase [Yadav 2008]

Protein in Leishmania infantum: Glo1 (Q2PYM9) [Barata 2010]; studied in [Deponte 2014, Honek 2014]
Natural substrates and products in Leishmania infantum: trypanothione + 2 methylglyoxal -> 5,5'-bi((R)-lactoyl)trypanothione [Deponte 2014]; trypanothione + methylglyoxal -> 5,5'-bi((R)-lactoyl)trypanothione [Honek 2014]
Substrates and products in Leishmania infantum: methylglyoxal + reduced trypanothione -> S-D-lactoyltrypanothione [Barata 2010]; trypanothione + 2 methylglyoxal -> 5,5'-bi((R)-lactoyl)trypanothione (high specificity of the kinetoplastid Glo1 isoform for its trypanothione, i.e. N1,N8-bis(glutathionyl)spermidine, substrate as compared with glutathione) [Deponte 2014]; trypanothione + methylglyoxal -> 5,5'-bi((R)-lactoyl)trypanothione (the reverse reaction from the hemithioacetate intermediate proceeds non-enzymatically) [Honek 2014]
Function in Leishmania infantum: evolution (evolutionary early prokaryotic gene transfer. The enzyme of kinetoplastid parasites has highly altered substrate-binding site due to the usage of trypanothione instead of glutathione. Trypanothione is entropically favoured in comparison with the formation of glutathione disulfide. In addition, trypanothione is more reactive because of a significantly lower thiol pKa value of 7.4, has an overall positive instead of negative charge and is much bulkier than GSH. Because of the spermidine moiety, the substrate-binding sites are partially neutral or negatively (instead of positively) charged, and the binding sites of kinetoplastid glyoxalases are much wider to accommodate the additional spermidine and second glutathione moiety) [Deponte 2014]; metabolism (the enzyme acts in a glyoxalase detoxification system with glyoxalase 2 and trypanothione) [Deponte 2014]; physiological function (the enzyme is essential and contributes to the detoxification of (exogenous) methylglyoxal) [Deponte 2014]
Localisation in Leishmania infantum: the enzyme does not localize to glycosomes and has no peroxisome-targeting signal [Deponte 2014]
Subunits in Leishmania infantum: homodimer (2 * 18200, calculated from amino acid sequence) [Barata 2010]
Molecular weight in Leishmania infantum: 18200 Da (2 * 18200, calculated from amino acid sequence) [Barata 2010]
Crystal structure in Leishmania infantum: sitting drop vapor diffusion method, using 62% (v/v) 2-methyl-2,4-pentanediol and 100 mM Tris-HCl pH 8.5 [Barata 2010]
Cloning in Leishmania infantum: expressed in Escherichia coli BL21-Codon-Plus cells [Barata 2010]
Purification in Leishmania infantum: Co2+ affinity column chromatography and Superdex S75 gel filtration [Barata 2010]
Names used in Leishmania infantum: Glo1 [Barata 2010, Deponte 2014, Honek 2014]; glyoxalase I [Barata 2010, Deponte 2014, Honek 2014]; GloA [Honek 2014]; GLXI [Honek 2014]; S-D-lactoylglutathione methylglyoxal lyase (isomerizing) [Honek 2014]

Protein in Pseudomonas aeruginosa PAO1: gloA (Q9HU72) [Sukdeo 2007]
Substrates and products in Pseudomonas aeruginosa PAO1: glutathione + methylglyoxal -> S-D-lactoylglutathione [Sukdeo 2007]
Metals and ions in Pseudomonas aeruginosa PAO1: Cd2+ (reactivates GloA3 by 87% after treatment with dipicolinic acid) [Sukdeo 2007]; Co2+ (increases GloA2 activity, hyper-reactivates GloA3 by 115% after treatment with dipicolinic acid) [Sukdeo 2007]; Mg2+ (reactivates GloA3 by 26% after treatment with dipicolinic acid) [Sukdeo 2007]; Mn2+ (hyper-reactivates GloA3 by 146% after treatment with dipicolinic acid) [Sukdeo 2007]; Ni2+ (increases GloA2 activity, hyper-reactivates GloA3 by 146% after treatment with dipicolinic acid) [Sukdeo 2007]; Zn2+ (does not increase GloA2 activity, GloA3 contains Zn2+, reactivates GloA3 by 76% after treatment with dipicolinic acid) [Sukdeo 2007]
Inhibitors (-) in Pseudomonas aeruginosa PAO1: 1,10-phenanthroline (decreases GloA3 activity) [Sukdeo 2007]; dipicolinic acid (greatest loss of GloA3 activity) [Sukdeo 2007]
Subunits in Pseudomonas aeruginosa PAO1: dimer (GloA2 and GloA3, gel filtration) [Sukdeo 2007]
pH optimum in Pseudomonas aeruginosa PAO1: 6.6 [Sukdeo 2007]
Cloning in Pseudomonas aeruginosa PAO1: gloA2 and gloA3 ligated into vector pET22b, overexpression in Escherichia coli BL21(gammaDE3) [Sukdeo 2007]
Purification in Pseudomonas aeruginosa PAO1: GloA2 and GloA3, by gel filtration [Sukdeo 2007]
Application in Pseudomonas aeruginosa PAO1: Pseudomonas aeruginosa possesses GlxI enzymes from two metal activation classes. The gloA1 and gloA2 genes encode non-Zn2+ dependent glyoxalase I enzymes and the gloA3 gene encodes a Zn2+-dependent homolog [Sukdeo 2007]
Names used in Pseudomonas aeruginosa PAO1: GloA1 [Sukdeo 2007]; GloA2 [Sukdeo 2007]; GloA3 [Sukdeo 2007]; GLXI [Sukdeo 2007]; glyoxalase I [Sukdeo 2007]

Protein in Solanum tuberosum: studied in [Yadav 2008]
Natural substrates and products in Solanum tuberosum: methylglyoxal + glutathione <=> (R)-S-lactoylglutathione (first step in the glyoxalase system) [Yadav 2008]; the glyoxalase system is an ubiquitous pathway for the detoxification of highly reactive ketoaldehydes [Yadav 2008]
Cofactors in Solanum tuberosum: glutathione [Yadav 2008]
Metals and ions in Solanum tuberosum: Ca2+ (activation of gly I) [Yadav 2008]; Zn2+ (binding affinity) [Yadav 2008]
Activators (+) in Solanum tuberosum: abscisic acid [Yadav 2008]; mannitol [Yadav 2008]; not only light but a number of other exogenous factors, such as hypoxia, temperature shock, and water stress, transduce their signal through Ca2+ that binds specific target proteins, including kinases, which in turn can activate gly I [Yadav 2008]; spermidine [Yadav 2008]
Localisation in Solanum tuberosum: cytosol [Yadav 2008]; membrane (associated) [Yadav 2008]; mitochondrion [Yadav 2008]
Source tissue in Solanum tuberosum: gly I is present in all types of cells and tissues [Yadav 2008]; phloem [Yadav 2008]; sieve cell [Yadav 2008]; tuber (found to be conserved in tubers among different potato variants) [Yadav 2008]
pI in Solanum tuberosum: plant gly I ranges from 4.7-5.1 [Yadav 2008]
Names used in Solanum tuberosum: glyoxalase I [Yadav 2008]; lactoylglutathione methylglyoxal lyase [Yadav 2008]

Protein in Nicotiana sp.: studied in [Yadav 2008]
Natural substrates and products in Nicotiana sp.: methylglyoxal + glutathione <=> (R)-S-lactoylglutathione (first step in the glyoxalase system) [Yadav 2008]; the glyoxalase system is an ubiquitous pathway for the detoxification of highly reactive ketoaldehydes [Yadav 2008]
Cofactors in Nicotiana sp.: glutathione [Yadav 2008]
Metals and ions in Nicotiana sp.: Ca2+ (activation of gly I) [Yadav 2008]; Zn2+ (binding affinity) [Yadav 2008]
Activators (+) in Nicotiana sp.: 6-benzylaminopurine [Yadav 2008]; kinetin [Yadav 2008]; not only light but a number of other exogenous factors, such as hypoxia, temperature shock, and water stress, transduce their signal through Ca2+ that binds specific target proteins, including kinases, which in turn can activate gly I [Yadav 2008]; spermidine (gly I) [Yadav 2008]
Localisation in Nicotiana sp.: cytosol [Yadav 2008]; membrane (associated) [Yadav 2008]; mitochondrion [Yadav 2008]
Source tissue in Nicotiana sp.: gly I is present in all types of cells and tissues [Yadav 2008]; phloem [Yadav 2008]; sieve cell [Yadav 2008]
pI in Nicotiana sp.: plant gly I ranges from 4.7-5.1 [Yadav 2008]
Names used in Nicotiana sp.: glyoxalase I [Yadav 2008]; lactoylglutathione methylglyoxal lyase [Yadav 2008]

Protein in Amaranthus sp.: studied in [Yadav 2008]
Natural substrates and products in Amaranthus sp.: methylglyoxal + glutathione <=> (R)S-lactoylglutathione (first step in the glyoxalase system) [Yadav 2008]; the glyoxalase system is an ubiquitous pathway for the detoxification of highly reactive ketoaldehydes [Yadav 2008]
Cofactors in Amaranthus sp.: glutathione [Yadav 2008]
Metals and ions in Amaranthus sp.: Ca2+ (activation of gly I) [Yadav 2008]; Zn2+ (binding affinity) [Yadav 2008]
Activators (+) in Amaranthus sp.: light (red and blue light exposure increases gly I activity in dark-gron Amaranthus sp. indicating expression of enzyme is under stringent regulation by photoreceptors in plants) [Yadav 2008]; not only light but a number of other exogenous factors, such as hypoxai, temperature shock, and water stress, transduce their signal through Ca2+ that binds specific target proteins, including kinases, which in turn can activate gly I [Yadav 2008]; spermidine (gly I) [Yadav 2008]
Localisation in Amaranthus sp.: cytosol [Yadav 2008]; membrane (associated) [Yadav 2008]; mitochondrion [Yadav 2008]
Source tissue in Amaranthus sp.: gly I is present in all types of cells and tissues [Yadav 2008]; phloem [Yadav 2008]; sieve cell [Yadav 2008]
pI in Amaranthus sp.: plant gly I ranges from 4.7-5.1 [Yadav 2008]
Names used in Amaranthus sp.: glyoxalase I [Yadav 2008]; lactoylglutathione methylglyoxal lyase [Yadav 2008]

Protein in Aspergillus niger: studied in [Inoue 1987]
Substrates and products in Aspergillus niger: glutathione + 4,5-dioxovalerate -> ? [Inoue 1987]; glutathione + methylglyoxal -> S-lactoylglutathione [Inoue 1987]
Metals and ions in Aspergillus niger: Fe2+ (0.5 mM activates 2.4fold) [Inoue 1987]
Inhibitors (-) in Aspergillus niger: dithiothreitol (slight) [Inoue 1987]; EDTA [Inoue 1987]; iodoacetamide (slight) [Inoue 1987]; Mg2+ [Inoue 1987]; Zn2+ (0.5 mM, complete inhibition) [Inoue 1987]
KM in Aspergillus niger: 0.87 mM for 4,5-Dioxovalerate [Inoue 1987]; 1.25 mM for methylglyoxal [Inoue 1987]
Specific activity in Aspergillus niger: 22.7 µmol/min/mg [Inoue 1987]
Subunits in Aspergillus niger: monomer (1 * 36000, SDS-PAGE) [Inoue 1987]
Molecular weight in Aspergillus niger: 36000 Da (gel filtration) [Inoue 1987]
pH optimum in Aspergillus niger: 7 [Inoue 1987]
Temperature optimum in Aspergillus niger: 35-37 °C [Inoue 1987]
Storage in Aspergillus niger: 4°C, stable for 3 weeks [Inoue 1987]

Protein in Allium cepa: studied in [Hossain 2009]
Substrates and products in Allium cepa: methylglyoxal + glutathione -> (R)-S-lactoylglutathione [Hossain 2009]
Cofactors in Allium cepa: glutathione [Hossain 2009]
Specific activity in Allium cepa: 1.94 µmol/min/mg (crude extract, at 22°C) [Hossain 2009]; 356 µmol/min/mg (after 184fold purification, at 22°C) [Hossain 2009]
Function in Allium cepa: physiological function (GLOI plays an important role in the plant abiotic stress response) [Hossain 2009]
Expression in Allium cepa: down-regulated (glyoxlase I activity decreases in heavy metal stress (exposure to 0.5 mM CdCl2)) [Hossain 2009]; up-regulated (low temperature (4°C) stress shows the highest induction (2.6fold) of glyoxalase I activity, followed by salinity (exposure to 400 mM NaCl) and drought (exposure to 10% (v/v) PEG) stress for 7 days) [Hossain 2009]
Source tissue in Allium cepa: bulb (the highest glyoxalase I concentration is found in mature bulbs) [Hossain 2009]; leaf [Hossain 2009]; root [Hossain 2009]
Molecular weight in Allium cepa: 21000 Da (calculated from amino acid sequence) [Hossain 2009]; 25000 Da (SDS-PAGE) [Hossain 2009]
pI in Allium cepa: 5.2 (calculated from amino acid sequence) [Hossain 2009]
Cloning in Allium cepa: expressed in Escherichia coli XL1-Blue cells [Hossain 2009]
Purification in Allium cepa: ammonium sulfate precipitation, DEAE-cellulose column chromatography, hydroxyapatite column chromatography, and S-hexylglutathione-agarose column chromatography [Hossain 2009]
Names used in Allium cepa: glyoxalase I [Hossain 2009]

Protein in Salmonella enterica subsp. enterica serovar Typhimurium: STM3117 (Q8ZM36) [Chakraborty 2015]
Substrates and products in Salmonella enterica subsp. enterica serovar Typhimurium: glutathione + methylglyoxal -> (R)-S-lactoylglutathione [Chakraborty 2015]
Metals and ions in Salmonella enterica subsp. enterica serovar Typhimurium: Co2+ (best activator) [Chakraborty 2015]; no activation by Zn2+ [Chakraborty 2015]; Ni2+ [Chakraborty 2015]
KM in Salmonella enterica subsp. enterica serovar Typhimurium: 0.362 mM for methylglyoxal (presence of Zn2+, 37°C, pH 6.6) [Chakraborty 2015]; 0.406 mM for methylglyoxal (presence of Ni2+, 37°C, pH 6.6) [Chakraborty 2015]; 0.588 mM for methylglyoxal (presence of Co2+, 37°C, pH 6.6) [Chakraborty 2015]; 1.9 mM for methylglyoxal (37°C, pH 6.6) [Chakraborty 2015]
Function in Salmonella enterica subsp. enterica serovar Typhimurium: physiological function (a deletion mutant exhibits a notable growth inhibition coupled with oxidative DNA damage and membrane disruptions. Growth of the mutant in glucose minimal medium does not result in any inhibition. Endogenous expression of recombinant Lgl in serovar Typhi leads to an increased resistance and growth in presence of external methylglyoxal) [Chakraborty 2015]
Expression in Salmonella enterica subsp. enterica serovar Typhimurium: maximum expression at the exponential growth phase [Chakraborty 2015]
Localisation in Salmonella enterica subsp. enterica serovar Typhimurium: membrane (bound to outer membrane) [Chakraborty 2015]
Cloning in Salmonella enterica subsp. enterica serovar Typhimurium: expression in Escherichia coli [Chakraborty 2015]
Names used in Salmonella enterica subsp. enterica serovar Typhimurium: LGL [Chakraborty 2015]; STM3117 [Chakraborty 2015]

Protein in Mytilus galloprovincialis: studied in [Regoli 1996]
Natural substrates and products in Mytilus galloprovincialis: alpha-ketoaldehydes may be formed in cells during oxidative processes, glyoxalase I is the main enzyme involved in the detoxification pathway for these highly toxic compounds [Regoli 1996]
Substrates and products in Mytilus galloprovincialis: glutathione + methylglyoxal -> S-lactoylglutathione (the substrat is the hemithioacetal of methylglyoxal and glutathione) [Regoli 1996]; glutathione-methylglyoxal hemithioacetal -> (R)-S-lactoylglutathione [Regoli 1996]
Metals and ions in Mytilus galloprovincialis: divalent cation required [Regoli 1996]
Inhibitors (-) in Mytilus galloprovincialis: glutathione thioethers (competitive) [Regoli 1996]
KM in Mytilus galloprovincialis: 0.8 mM for glutathione-methylglyoxal hemithioacetal [Regoli 1996]
Specific activity in Mytilus galloprovincialis: 83.2 µmol/min/mg [Regoli 1996]
Source tissue in Mytilus galloprovincialis: digestive gland [Regoli 1996]
Subunits in Mytilus galloprovincialis: dimer (1 * 24000 + 1 * 25000, SDS-PAGE) [Regoli 1996]
Molecular weight in Mytilus galloprovincialis: 24000 Da (1 * 24000 + 1 * 25000, SDS-PAGE) [Regoli 1996]; 25000 Da (1 * 24000 + 1 * 25000, SDS-PAGE) [Regoli 1996]; 48000 Da (gel filtration) [Regoli 1996]

Protein in Chlamydomonas reinhardtii: 5177D mt- [Hwang 1996]
Substrates and products in Chlamydomonas reinhardtii: glutathione + 4,5-dioxovalerate -> ? [Hwang 1996]; glutathione + glyoxal -> S-glycolylglutathione [Hwang 1996]; glutathione + methylglyoxal -> S-lactoylglutathione (most active with methylglyoxal) [Hwang 1996]; glutathione + phenylglyoxal -> S-mandeloylglutathione (no activity detectable) [Hwang 1996]
Metals and ions in Chlamydomonas reinhardtii: Fe2+ (activates) [Hwang 1996]
Inhibitors (-) in Chlamydomonas reinhardtii: Ni2+ [Hwang 1996]
KM in Chlamydomonas reinhardtii: 0.44 mM for methylglyoxal [Hwang 1996]
Specific activity in Chlamydomonas reinhardtii: 33.24 µmol/min/mg [Hwang 1996]
Subunits in Chlamydomonas reinhardtii: monomer (1 * 24000, SDS-PAGE) [Hwang 1996]
Molecular weight in Chlamydomonas reinhardtii: 24000 Da (1 * 24000, SDS-PAGE) [Hwang 1996]
pH optimum in Chlamydomonas reinhardtii: 7.5 [Hwang 1996]
Temperature optimum in Chlamydomonas reinhardtii: 40 °C [Hwang 1996]

Protein in Cyberlindnera mrakii: IFO 0895 [Inoue 1991]
Substrates and products in Cyberlindnera mrakii: glutathione + 4,5-dioxovalerate -> ? (no activity) [Inoue 1991]; glutathione + methylglyoxal -> S-lactoylglutathione [Inoue 1991]; glutathione + phenylglyoxal -> S-mandeloylglutathione (no activity) [Inoue 1991]
Inhibitors (-) in Cyberlindnera mrakii: FeSO4 (2.0 mM, 46.5% inhibition) [Inoue 1991]
KM in Cyberlindnera mrakii: 0.91 mM for methylglyoxal [Inoue 1991]
Specific activity in Cyberlindnera mrakii: 3570 µmol/min/mg [Inoue 1991]
Subunits in Cyberlindnera mrakii: monomer (1 * 38000, SDS-PAGE) [Inoue 1991]
Molecular weight in Cyberlindnera mrakii: 38000 Da (gel filtration) [Inoue 1991]
pH optimum in Cyberlindnera mrakii: 6 [Inoue 1991]
Temperature optimum in Cyberlindnera mrakii: 50 °C [Inoue 1991]
pH stability in Cyberlindnera mrakii: 7.5-8.5 (4°C, 24 h, stable) [Inoue 1991]
Thermal stability in Cyberlindnera mrakii: 4-40 °C (pH 7.0, 30 min, stable) [Inoue 1991]

Protein in Leishmania braziliensis: studied in [Sukdeo 2008, Deponte 2014]
Natural substrates and products in Leishmania braziliensis: trypanothione + methylglyoxal -> 5,5'-bi((R)-lactoyl)trypanothione [Deponte 2014]
Substrates and products in Leishmania braziliensis: methylglyoxal + glutathione -> S-((R)-lactoyl)glutathione (two major intracelluar thiols are used, glutathione and trypanothione) [Sukdeo 2008]; methylglyoxal + trypanothione -> S,S'-bis((R)-lactoyl)trypanothione (two major intracelluar thiols are used, glutathione and trypanothione) [Sukdeo 2008]; trypanothione + methylglyoxal -> 5,5'-bi((R)-lactoyl)trypanothione (high specificity of the kinetoplastid Glo1 isoform for its trypanothione, i.e. N1,N8-bis(glutathionyl)spermidine, substrate as compared with glutathione) [Deponte 2014]
Inhibitors (-) in Leishmania braziliensis: S-4-bromobenzylglutathionylspermidine [Deponte 2014]
Ki in Leishmania braziliensis: 0.0005 mM for S-4-bromobenzylglutathionylspermidine (pH and temperature not specified in the publication) [Deponte 2014]
Function in Leishmania braziliensis: evolution (evolutionary early prokaryotic gene transfer. The enzyme of kinetoplastid parasites has highly altered substrate-binding site due to the usage of trypanothione instead of glutathione. Trypanothione is entropically favoured in comparison with the formation of glutathione disulfide. In addition, trypanothione is more reactive because of a significantly lower thiol pKa value of 7.4, has an overall positive instead of negative charge and is much bulkier than GSH. Because of the spermidine moiety, the substrate-binding sites are partially neutral or negatively (instead of positively) charged, and the binding sites of kinetoplastid glyoxalases are much wider to accommodate the additional spermidine and second glutathione moiety) [Deponte 2014]; metabolism (the enzyme acts in a glyoxalase detoxification system with glyoxalase 2 and trypanothione) [Deponte 2014]
Localisation in Leishmania braziliensis: the enzyme does not localize to glycosomes and has no peroxisome-targeting signal [Deponte 2014]
Names used in Leishmania braziliensis: GLXI [Sukdeo 2008]; Glo1 [Deponte 2014]; glyoxalase I [Deponte 2014]

Protein in Oryctolagus cuniculus: studied in [vander Jagt 1989, Elango 1978, Shih 1997]
Reaction and mechanism in Oryctolagus cuniculus: (R)-S-lactoylglutathione = glutathione + 2-oxopropanal (mechanism) [vander Jagt 1989]
Substrates and products in Oryctolagus cuniculus: activity with glutathione analogs [vander Jagt 1989]
Metals and ions in Oryctolagus cuniculus: Zn2+ (metalloenzyme with one Zn2+ per subunit) [vander Jagt 1989]
Inhibitors (-) in Oryctolagus cuniculus: S-hexylglutathione [Elango 1978]
KM in Oryctolagus cuniculus: reaction will be diffusion-limited under subsaturating conditions [Shih 1997]
Specific activity in Oryctolagus cuniculus: 681 µmol/min/mg [vander Jagt 1989, Elango 1978]
Source tissue in Oryctolagus cuniculus: erythrocyte [vander Jagt 1989, Shih 1997]; liver [vander Jagt 1989, Elango 1978]
Subunits in Oryctolagus cuniculus: dimer (2 * 21000, SDS-PAGE) [Elango 1978]
Molecular weight in Oryctolagus cuniculus: 21000 Da (2 * 21000, SDS-PAGE) [Elango 1978]; 42000 Da (gel filtration) [Elango 1978]

Protein in Streptococcus mutans: studied in [Korithoski 2007]
Substrates and products in Streptococcus mutans: glutathione + methylglyoxal -> S-D-lactoylglutathione [Korithoski 2007]
Activators (+) in Streptococcus mutans: methylglyoxal (addition at pH 5.0 results in a significant 98% increase in the glycolytic rate) [Korithoski 2007]; is up-regulated during acid challenge, is induced during acidic growth 3.5fold and following acid adaptation 2fold, is up-regulated approximately 7fold during the exponential growth phase compared with that in the stationary growth phase [Korithoski 2007]
Inhibitors (-) in Streptococcus mutans: methylglyoxal (addition at pH 7.0 results in a modest 28% decrease in the glycolytic rate) [Korithoski 2007]
Specific activity in Streptococcus mutans: 46.2 µmol/min/mg (wild-type, at pH 5.0) [Korithoski 2007]; 68.7 µmol/min/mg (mutant, at pH 5.0) [Korithoski 2007]
Variants in Streptococcus mutans: lgl isogenic knockout mutant LGLKO, has no detectable enzyme activity, results in an acid-sensitive phenotype, glycolytic rate at pH 5.0 is higher for the mutant than for wild-type [Korithoski 2007]
pH range in Streptococcus mutans: 5-7.5 (lgl mRNA levels are 3.5fold higher in cells grown at pH 5.0 than in cells grown at pH 7.5, levels of lgl transcript are increased 2.1fold in cells exposed to pH 5.5 for 2 h) [Korithoski 2007]
Application in Streptococcus mutans: medicine (role in dental caries, LGL functions in the detoxification of methylglyoxal, resulting in increased aciduricity) [Korithoski 2007]
Names used in Streptococcus mutans: LGL [Korithoski 2007]

References:
[Regoli 1996] Regoli, F.; Saccucci, F.; Principato, G. Mussel glyoxalase I as a possible marker for ecotoxicological studies: purification and preliminary characterization (1996), Comp. Biochem. Physiol. C, 113, 313-317.
[vander Jagt 1989] vander Jagt, D.L. The glyoxalase system (1989), Coenzymes and cofactors, Glutathione, Chem. Biochem. Med. Aspects Pt. A (Dolphin D, Poulson R, Avromonic O, eds. ) John Wiley & Sons, New York, 3, 597-641.
[Inoue 1987] Inoue, Y.; Rhee, H.; Watanabe, K.; Murata, K.; Kimura, A. Metabolism of 2-ketoaldehydes in mold: purification and characterization of glyoxalase I from Aspergillus niger (1987), J. Biochem., 102, 583-589.
[Baskaran 1987] Baskaran, S.; Balasubramanian, K.A. Purification and active site modification studies on glyoxalase I from monkey intestinal mucosa (1987), Biochim. Biophys. Acta, 913, 377-385.
[Elango 1978] Elango, N.; Janaki, S.; Rao, A.R. Two affinity chromatography methods for the purification of glyoxalase I from rabbit liver (1978), Biochem. Biophys. Res. Commun., 83, 1388-1395.
[Hwang 1996] Hwang, S.J.; Chai, Y.G. Purification and characterization of glyoxalase I from Chlamydomonas reinhardtii (1996), J. Biochem. Mol. Biol., 29, 294-299.
[Shih 1997] Shih, M.J.; Edinger, J.W.; Creighton, D.J. Diffusion-dependent kinetic properties of glyoxalase I and estimates of the steady-state concentrations of glyoxalase-pathway intermediates in glycolyzing erythrocytes (1997), Eur. J. Biochem., 244, 852-857.
[Inoue 1991] Inoue, Y.; Tran, L.T.; Yoshikawa, K.; Murata, K.; Kimura, A. Purification and characterization of glyoxalase I from Hansenula mrakii (1991), J. Ferment. Bioeng., 71, 131-133.
[Takatsume 2004] Takatsume, Y.; Izawa, S.; Inoue, Y. Identification of thermostable glyoxalase I in the fission yeast Schizosaccharomyces pombe (2004), Arch. Microbiol., 181, 371-377.
[Takatsume 2005] Takatsume, Y.; Izawa, S.; Inoue, Y. Unique regulation of glyoxalase I activity during osmotic stress response in the fission yeast Schizosaccharomyces pombe: neither the mRNA nor the protein level of glyoxalase I increase under conditions that enhance its activity (2005), Arch. Microbiol., 183, 224-227.
[Sukdeo 2007] Sukdeo, N.; Honek, J.F. Pseudomonas aeruginosa contains multiple glyoxalase I-encoding genes from both metal activation classes (2007), Biochim. Biophys. Acta, 1774, 756-763.
[Korithoski 2007] Korithoski, B.; Levesque, C.M.; Cvitkovitch, D.G. Involvement of the detoxifying enzyme lactoylglutathione lyase in Streptococcus mutans aciduricity (2007), J. Bacteriol., 189, 7586-7592.
[Sukdeo 2008] Sukdeo, N.; Honek, J.F. Microbial glyoxalase enzymes: metalloenzymes controlling cellular levels of methylglyoxal (2008), Drug Metabol. Drug Interact., 23, 29-50.
[Yadav 2008] Yadav, S.K.; Singla-Pareek, S.L.; Sopory, S.K. An overview on the role of methylglyoxal and glyoxalases in plants (2008), Drug Metabol. Drug Interact., 23, 51-68.
[Barata 2010] Barata, L.; Sousa Silva, M.; Schuldt, L.; da Costa, G.; Tomas, A.M.; Ferreira, A.E.; Weiss, M.S.; Ponces Freire, A.; Cordeiro, C. Cloning, expression, purification, crystallization and preliminary X-ray diffraction analysis of glyoxalase I from Leishmania infantum (2010), Acta Crystallogr. Sect. F, 66, 571-574.
[Hossain 2009] Hossain, M.A.; Fujita, M. Purification of glyoxalase I from onion bulbs and molecular cloning of its cDNA (2009), Biosci. Biotechnol. Biochem., 73, 2007-2013.
[Deponte 2014] Deponte, M. Glyoxalase diversity in parasitic protists (2014), Biochem. Soc. Trans., 42, 473-478.
[Honek 2014] Honek, J.F. Bacterial glyoxalase I enzymes: structural and biochemical investigations (2014), Biochem. Soc. Trans., 42, 479-484.
[Chakraborty 2015] Chakraborty, S.; Gogoi, M.; Chakravortty, D. Lactoylglutathione lyase, a critical enzyme in methylglyoxal detoxification, contributes to survival of Salmonella in the nutrient rich environment (2015), Virulence, 6, 50-65 .